Sanglifehrin A
Type: chemical
Organism: Homo sapiens
Identifier: CID:5388925

Targets:
Sanglifehrin A (chemical) down-regulates the activity of IMPDH2 by chemical inhibition. PMID 28076787